Pathway figure: Anti-ovarian tumor effects of terpenoids in curcuma oil (curcumol and Beta-elemene) by the modulated expression of specific target molecules/pathways
Paper: Natural Metabolites as Modulators of Sensing and Signaling Mechanisms: Unlocking Anti-Ovarian Cancer Potential. Megha Verma, et al. Biomedicines. 2025 Aug;13(8). PMC12383476, F18
Possible Homo sapiens genes, matched automatically to the figure's text: ATF6, CCNB1, FADD, BID, FAS, BAX, ATF4, ATR, ATM

Caption: The anti-ovarian tumor effects of terpenoids in curcuma oil (curcumol and β-elemene) by the modulated expression of specific target molecules/pathways. (A) β-elemene-induced G2/M arrest in ovarian cancer cells via the ATM/Chk2/p53 pathway. (B) Curcumol promoted ovarian cancer cells’ apoptosis by the PERK-CHOP branch of the endoplasmic reticulum stress pathway. (C) β-elemene stimulated apoptosis in ovarian cancer cells via mitochondria- and caspase-dependent cell death pathways
